KCND3: pathway-derived functional interactions
Reactome functional interaction network. Organism: Homo sapiens.

- KCND3 is functionally linked, without direction, to [same complex] KCNAB1, KCNAB2, KCNAB3, KCNIP1, KCNIP2, KCNIP3, KCNIP4.